PKT3, 3-ketoacyl-CoA thiolase 2 (Arabidopsis thaliana)
======================================================

Lipid-related gene in the LIPID MAPS Proteome Database (LMP009711). Gene ID 817876. UniProt Q56WD9.

Synonyms: 3-KETOACYL-COA THIOLASE 2; KAT2; PED1; peroxisomal 3-ketoacyl-CoA thiolase 3; PEROXISOME DEFECTIVE 1; PKT3; potassium channel in Arabidopsis thaliana 2
Alternate names: 3-ketoacyl-CoA thiolase 2
EC Number: 2.3.1.16
Summary: Encodes an organellar (peroxisome, glyoxysome) 3-ketoacyl-CoA thiolase, involved in fatty acid b-oxidation during germination and subsequent seedling growth. Mutants have defects in glyoxysomal fatty acid beta-oxidation. EC2.3.1.16 thiolase.
Biophysicochemical Properties: Kinetic parameters: KM=77.5 uM for acetoacetyl-CoA (at 25 degrees Celsius) {ECO:0000269 PubMed:11696182}; Vmax=5000 nmol/min/mg enzyme (at 25 degrees Celsius) {ECO:0000269 PubMed:11696182};
Catalytic Activity: Acyl-CoA + acetyl-CoA = CoA + 3-oxoacyl-CoA.
Function: Involved in long chain fatty-acid beta-oxidation prior to gluconeogenesis during germination and subsequent seedling growth. Confers sensitivity to 2,4-dichlorophenoxybutiric acid (2,4-DB). Required for local and systemic induction of jasmonic acid (JA) biosynthesis after wounding. Seems to be involved in JA biosynthesis during senescence. {ECO:0000269 PubMed:11696182, ECO:0000269 PubMed:11891244, ECO:0000269 PubMed:15141068, ECO:0000269 PubMed:15979881, ECO:0000269 PubMed:9490742}.
Induction: Expressed in the dark, repressed by light (at protein level). Induced by dehydration, by abscisic acid (ABA) and by wounding, both locally and systemically. {ECO:0000269 PubMed:10212254, ECO:0000269 PubMed:15141068, ECO:0000269 PubMed:9490742}.
Pathway: Lipid metabolism; fatty acid metabolism.
Similarity: Belongs to the thiolase family. {ECO:0000305}.
Subcellular Location: Peroxisome. Glyoxysome. Note=Peroxisomal targeting signal type 2 (PTS2-type) import is temperature and ATP- dependent, induced by zinc ions and PTS1-type import, but repressed by mature forms of PED1.
Subunit: Homodimer. {ECO:0000269 PubMed:16630629}.
Tissue Specificity: Accumulates in etiolated cotyledons and in seedlings, also present in roots, flowers and siliques (at protein level). High levels in wounded leaves. {ECO:0000269 PubMed:10212254, ECO:0000269 PubMed:11696182, ECO:0000269 PubMed:15141068, ECO:0000269 PubMed:9490742}.
KEGG pathways: Peroxisome
GO function: acetyl-CoA C-acyltransferase activity (IDA)
GO process: fatty acid beta-oxidation (TAS); glyoxysome organization (IMP); jasmonic acid biosynthetic process (NAS); oxylipin biosynthetic process (IEA); positive regulation of abscisic acid-activated signaling pathway (IMP); response to wounding (NAS)
GO component: chloroplast (IDA); glyoxysome (IEA); membrane (IDA); mitochondrion (IDA); nucleolus (IDA); peroxisome (IDA); vacuolar membrane (IDA)
Domains: Thiolase; Thiolase, C-terminal; Thiolase, N-terminal; Thiolase, active site; Thiolase, acyl-enzyme intermediate active site; Thiolase, conserved site; Thiolase-like; Thiolase-like, subgroup